Dietary Fats (part 2 of 22)
Rattus norvegicus, Comparative Toxicogenomics Database, MeSH D004041

- Coconut Oil inhibits the reaction [APP protein promotes the reaction [Dietary Fats results in increased expression of NLRP3 mRNA]] (PMID 29729307)
- [Dietary Fats co-treated with Cholesterol, Dietary] results in increased expression of APP protein (PMID 28734741)
- [Dietary Fats co-treated with Cholesterol, Dietary] results in increased expression of APP protein alternative form (PMID 28734741)
- Dietary Fats promotes the reaction [Sevoflurane results in increased expression of APP protein] (PMID 35174938)
- Donepezil inhibits the reaction [[Dietary Fats co-treated with Cholesterol, Dietary] results in increased expression of APP protein] (PMID 28734741)
- Donepezil inhibits the reaction [[Dietary Fats co-treated with Cholesterol, Dietary] results in increased expression of APP protein alternative form] (PMID 28734741)
- Probucol inhibits the reaction [[Dietary Fats co-treated with Cholesterol, Dietary] results in increased expression of APP protein alternative form] (PMID 28734741)
- Simvastatin inhibits the reaction [[Dietary Fats co-treated with Cholesterol, Dietary] results in increased expression of APP protein] (PMID 28734741)
- thymoquinone inhibits the reaction [[Dietary Fats co-treated with Cholesterol, Dietary] results in increased expression of APP protein] (PMID 28734741)
- thymoquinone inhibits the reaction [[Dietary Fats co-treated with Cholesterol, Dietary] results in increased expression of APP protein alternative form] (PMID 28734741)
- Triolein inhibits the reaction [[Dietary Fats co-treated with Cholesterol, Dietary] results in increased expression of APP protein] (PMID 28734741)
- Triolein inhibits the reaction [[Dietary Fats co-treated with Cholesterol, Dietary] results in increased expression of APP protein alternative form] (PMID 28734741)
- [Dietary Fats co-treated with 1,3-dimethoxy-5-methyl-2-(3-methyl-6-(1-methylethenyl)-2-cyclohexen-1-yl)benzene] affects the expression of APPL2 mRNA (PMID 32824681)
- apple polyphenol extract inhibits the reaction [[Dietary Sucrose co-treated with Dietary Fats] results in decreased methylation of AQP7 promoter] (PMID 23529981)
- [Dietary Sucrose co-treated with Dietary Fats co-treated with apple polyphenol extract] results in increased expression of AQP7 mRNA (PMID 23529981)
- [Dietary Sucrose co-treated with Dietary Fats] results in decreased methylation of AQP7 promoter (PMID 23529981)
- [bisphenol A co-treated with Dietary Fats] results in increased expression of ARNT mRNA (PMID 31489946)
- Resveratrol inhibits the reaction [[bisphenol A co-treated with Dietary Fats] results in increased expression of ARNT mRNA] (PMID 31489946)
- [Dietary Fats co-treated with Dichlorodiphenyl Dichloroethylene] results in decreased expression of ASS1 mRNA (PMID 30415545)
- Fenofibrate inhibits the reaction [Dietary Fats results in increased expression of ATF4 mRNA] (PMID 38216941)
- Fenofibrate inhibits the reaction [Dietary Fats results in increased expression of ATF4 protein] (PMID 38216941)
- hugan qingzhi inhibits the reaction [Dietary Fats results in increased expression of ATF4 mRNA] (PMID 38216941)
- hugan qingzhi inhibits the reaction [Dietary Fats results in increased expression of ATF4 protein] (PMID 38216941)
- Resveratrol inhibits the reaction [Dietary Fats results in increased expression of ATF4 protein] (PMID 26055348)
- agomelatine inhibits the reaction [Dietary Fats results in increased expression of ATF6 protein] (PMID 34081941)
- Chlorogenic Acid inhibits the reaction [[Streptozocin co-treated with Dietary Fats co-treated with Fructose] results in increased expression of ATF6 protein] (PMID 34801538)
- [dapagliflozin co-treated with Atorvastatin] inhibits the reaction [[Dietary Fats co-treated with Fructose] results in increased expression of ATF6 protein] (PMID 34939712)
- [Dietary Fats co-treated with Fructose] results in increased expression of ATF6 protein (PMID 34939712)
- Fenofibrate inhibits the reaction [Dietary Fats results in increased expression of ATF6 mRNA] (PMID 38216941)
- Fenofibrate inhibits the reaction [Dietary Fats results in increased expression of ATF6 protein] (PMID 38216941)
- hugan qingzhi inhibits the reaction [Dietary Fats results in increased expression of ATF6 mRNA] (PMID 38216941)
- hugan qingzhi inhibits the reaction [Dietary Fats results in increased expression of ATF6 protein] (PMID 38216941)
- Metformin inhibits the reaction [[Streptozocin co-treated with Dietary Fats co-treated with Fructose] results in increased expression of ATF6 protein] (PMID 34801538)
- [Streptozocin co-treated with Dietary Fats co-treated with Fructose] results in increased expression of ATF6 protein (PMID 34801538)
- Vildagliptin inhibits the reaction [Dietary Fats results in increased expression of ATF6 protein] (PMID 34081941)
- Phenobarbital inhibits the reaction [Dietary Fats results in increased expression of ATG3 mRNA] (PMID 36657701)
- [[Dietary Fats co-treated with Carbamazepine] affects the susceptibility to Streptozocin] which results in decreased expression of ATG5 mRNA (PMID 35786680)
- Phenobarbital inhibits the reaction [Dietary Fats results in increased expression of ATG5 mRNA] (PMID 36657701)
- [[Streptozocin co-treated with Carbamazepine] affects the susceptibility to Dietary Fats] which results in decreased expression of ATG5 mRNA (PMID 35786680)
- Phenobarbital inhibits the reaction [Dietary Fats results in increased expression of ATG7 mRNA] (PMID 36657701)
- nuciferine inhibits the reaction [Dietary Fats results in decreased expression of BAAT mRNA] (PMID 36106619)
- Dietary Fats promotes the reaction [Sevoflurane results in increased expression of BACE1 protein] (PMID 35174938)
- agomelatine inhibits the reaction [Dietary Fats results in increased expression of BAX protein] (PMID 34081941)
- bisacurone inhibits the reaction [[Dietary Sugars co-treated with Dietary Fats co-treated with Streptozocin] results in increased expression of BAX protein] (PMID 36510688)
- dapagliflozin inhibits the reaction [Dietary Fats results in increased expression of BAX protein] (PMID 28807765)
- [Dietary Fats co-treated with Sucrose] results in increased expression of BAX mRNA (PMID 39986364)
- [Dietary Fats co-treated with Sucrose] results in increased expression of BAX protein (PMID 39986364)
- Dietary Fats promotes the reaction [Permethrin results in increased expression of BAX mRNA] (PMID 34224971)
- Dietary Fats promotes the reaction [Sevoflurane results in increased expression of BAX protein] (PMID 35174938)
- [Dietary Sugars co-treated with Dietary Fats co-treated with Streptozocin] results in increased expression of BAX protein (PMID 36510688)
- Finasteride inhibits the reaction [Dietary Fats results in increased expression of BAX protein] (PMID 39265715)
- [gamma-sitosterol co-treated with Dietary Fats co-treated with Sucrose] results in increased expression of BAX mRNA (PMID 39986364)
- [gamma-sitosterol co-treated with Dietary Fats co-treated with Sucrose] results in increased expression of BAX protein (PMID 39986364)
- Glyburide inhibits the reaction [[Dietary Sugars co-treated with Dietary Fats co-treated with Streptozocin] results in increased expression of BAX protein] (PMID 36510688)
- [Metformin co-treated with Dietary Fats co-treated with Sucrose] results in increased expression of BAX mRNA (PMID 39986364)
- Metformin inhibits the reaction [[Dietary Fats co-treated with Sucrose] results in increased expression of BAX protein] (PMID 39986364)
- Orlistat inhibits the reaction [Dietary Fats results in increased expression of BAX mRNA] (PMID 32450208)
- polyphyllin I inhibits the reaction [Dietary Fats results in increased expression of BAX protein] (PMID 36120828)
- [Vildagliptin co-treated with dapagliflozin] inhibits the reaction [Dietary Fats results in increased expression of BAX protein] (PMID 28807765)
- Vildagliptin inhibits the reaction [Dietary Fats results in increased expression of BAX protein] (PMID 28807765, 34081941)
- Diazinon inhibits the reaction [Dietary Fats results in increased activity of BCHE protein] (PMID 30359674)
- [Atorvastatin co-treated with dapagliflozin] inhibits the reaction [[Fructose co-treated with Dietary Fats] results in decreased expression of BCL2 protein] (PMID 32259528)
- bisacurone inhibits the reaction [[Dietary Sugars co-treated with Dietary Fats co-treated with Streptozocin] results in decreased expression of BCL2 protein] (PMID 36510688)
- [cyanoginosin LR co-treated with Dietary Fats co-treated with Cholesterol, Dietary] results in decreased expression of BCL2 protein (PMID 34740672)
- [dapagliflozin co-treated with Vildagliptin] inhibits the reaction [Dietary Fats results in decreased expression of BCL2 protein] (PMID 28807765)
- dapagliflozin inhibits the reaction [Dietary Fats results in decreased expression of BCL2 protein] (PMID 28807765)
- dapagliflozin inhibits the reaction [[Fructose co-treated with Dietary Fats] results in decreased expression of BCL2 protein] (PMID 32259528)
- [Dietary Fats co-treated with Sucrose] results in decreased expression of BCL2 mRNA (PMID 39986364)
- Dietary Fats promotes the reaction [Sevoflurane results in decreased expression of BCL2 protein] (PMID 35174938)
- [Dietary Sugars co-treated with Dietary Fats co-treated with Streptozocin] results in decreased expression of BCL2 protein (PMID 36510688)
- [Fructose co-treated with Dietary Fats] results in decreased expression of BCL2 protein (PMID 32259528)
- [gamma-sitosterol co-treated with Dietary Fats co-treated with Sucrose] results in decreased expression of BCL2 mRNA (PMID 39986364)
- Glyburide inhibits the reaction [[Dietary Sugars co-treated with Dietary Fats co-treated with Streptozocin] results in decreased expression of BCL2 protein] (PMID 36510688)
- [Metformin co-treated with Dietary Fats co-treated with Sucrose] results in decreased expression of BCL2 mRNA (PMID 39986364)
- Orlistat inhibits the reaction [Dietary Fats results in decreased expression of BCL2 mRNA] (PMID 32450208)
- polyphyllin I inhibits the reaction [Dietary Fats results in decreased expression of BCL2 protein] (PMID 36120828)
- Vildagliptin inhibits the reaction [Dietary Fats results in decreased expression of BCL2 protein] (PMID 28807765)
- [Dietary Fats co-treated with Cholesterol, Dietary co-treated with cyanoginosin LR] results in increased expression of BDKRB2 mRNA (PMID 34740672)
- [Dietary Fats co-treated with Cholesterol] results in decreased expression of BDNF protein (PMID 30695686)
- [Dietary Fats co-treated with Ethanol] results in decreased expression of BDNF mRNA (PMID 30372842)
- Melatonin inhibits the reaction [[Dietary Fats co-treated with Ethanol] results in decreased expression of BDNF mRNA] (PMID 30372842)
- Melatonin inhibits the reaction [Dietary Fats results in decreased expression of BDNF mRNA] (PMID 30372842)
- Selenium inhibits the reaction [[Dietary Fats co-treated with Cholesterol] results in decreased expression of BDNF protein] (PMID 30695686)
- [[Streptozocin co-treated with Carbamazepine] affects the susceptibility to Dietary Fats] which results in decreased expression of BECN1 mRNA (PMID 35786680)
- [Dietary Fats co-treated with Cholesterol, Dietary co-treated with cyanoginosin LR] results in increased expression of BEX1 mRNA (PMID 34740672)
- [GJB1 protein affects the susceptibility to [Dietary Fats co-treated with Dimethylnitrosamine]] which affects the expression of BEX1 mRNA (PMID 32833043)
- [Dietary Fats co-treated with Streptozocin] results in decreased expression of BGLAP protein modified form (PMID 27488359)
- Warfarin inhibits the reaction [[Dietary Fats co-treated with Streptozocin] results in decreased expression of BGLAP protein modified form] (PMID 27488359)
- [cyanoginosin LR co-treated with Dietary Fats co-treated with Cholesterol, Dietary] results in increased expression of BID protein (PMID 34740672)
- [Ethanol co-treated with Dietary Fats co-treated with Acetylcysteine] results in increased expression of BMP7 mRNA (PMID 21051528)
- [Dietary Fats co-treated with Ozone] results in increased expression of BNIP3 mRNA (PMID 34299170)
- [Dietary Fats co-treated with Ozone] results in increased expression of BNIP3 protein (PMID 34299170)
- Dichlorodiphenyl Dichloroethylene inhibits the reaction [Dietary Fats results in increased expression of CALB2 mRNA] (PMID 28572628)
- Chlorogenic Acid inhibits the reaction [[Streptozocin co-treated with Dietary Fats co-treated with Fructose] results in increased expression of CANX protein] (PMID 34801538)
- Metformin inhibits the reaction [[Streptozocin co-treated with Dietary Fats co-treated with Fructose] results in increased expression of CANX protein] (PMID 34801538)
- [Streptozocin co-treated with Dietary Fats co-treated with Fructose] results in increased expression of CANX protein (PMID 34801538)
- [Dietary Fats co-treated with Ethanol] results in increased expression of CAPN1 mRNA (PMID 30372842)
- Melatonin inhibits the reaction [[Dietary Fats co-treated with Ethanol] results in increased expression of CAPN1 mRNA] (PMID 30372842)
- agomelatine inhibits the reaction [Dietary Fats results in increased expression of CAPN2 protein] (PMID 34081941)
- Vildagliptin inhibits the reaction [Dietary Fats results in increased expression of CAPN2 protein] (PMID 34081941)
- Coconut Oil inhibits the reaction [Dietary Fats results in increased expression of CASP1 mRNA] (PMID 29729307)
- [dapagliflozin co-treated with Atorvastatin] inhibits the reaction [[Dietary Fats co-treated with Fructose] results in increased expression of CASP1 protein] (PMID 34939712)
- dapagliflozin inhibits the reaction [[Dietary Fats co-treated with Fructose] results in increased expression of CASP1 protein] (PMID 34939712)
- [Dietary Fats co-treated with estradiol 3-benzoate] results in increased cleavage of CASP1 protein (PMID 39368565)
- [Dietary Fats co-treated with estradiol 3-benzoate] results in increased expression of CASP1 mRNA (PMID 39368565)
- [Dietary Fats co-treated with Fructose] results in increased expression of CASP1 protein (PMID 34939712)
- Dietary Fats promotes the reaction [sodium arsenite results in increased expression of CASP1 protein] (PMID 38042275)
- Dimethyl Fumarate inhibits the reaction [[Streptozocin co-treated with Dietary Fats] results in increased cleavage of CASP1 protein] (PMID 36999408)
- [Glyburide co-treated with Dimethyl Fumarate] inhibits the reaction [[Streptozocin co-treated with Dietary Fats] results in increased cleavage of CASP1 protein] (PMID 36999408)
- Glyburide inhibits the reaction [[Streptozocin co-treated with Dietary Fats] results in increased cleavage of CASP1 protein] (PMID 36999408)
- [Lead co-treated with Dietary Fats] results in increased cleavage of CASP1 protein (PMID 37244597)
- Lead promotes the reaction [Dietary Fats results in increased cleavage of CASP1 protein] (PMID 37244597)
- Metformin inhibits the reaction [[Streptozocin co-treated with Dietary Fats] results in increased cleavage of CASP1 protein] (PMID 36999408)
- [Streptozocin co-treated with Dietary Fats] results in increased cleavage of CASP1 protein (PMID 36999408)
- agomelatine inhibits the reaction [Dietary Fats results in increased cleavage of CASP12 protein] (PMID 34081941)
- Vildagliptin inhibits the reaction [Dietary Fats results in increased cleavage of CASP12 protein] (PMID 34081941)
- [2-amino-1-methyl-6-phenylimidazo(4,5-b)pyridine co-treated with Dietary Fats] results in increased expression of CASP3 protein modified form (PMID 18616682)
- bisacurone inhibits the reaction [[Dietary Sugars co-treated with Dietary Fats co-treated with Streptozocin] results in increased expression of CASP3 protein] (PMID 36510688)
- Cholecalciferol inhibits the reaction [Dietary Fats results in increased cleavage of CASP3 protein] (PMID 29653100)
- [Dietary Carbohydrates co-treated with Dietary Fats] results in decreased cleavage of CASP3 protein (PMID 22535755)
- [Dietary Fats co-treated with Ethanol] results in increased expression of CASP3 mRNA (PMID 30372842)
- Dietary Fats promotes the reaction [Permethrin results in increased expression of CASP3 mRNA] (PMID 34224971)
- Dietary Fats promotes the reaction [Sevoflurane results in increased cleavage of CASP3 protein] (PMID 35174938)
- Dietary Fats results in increased expression of and results in increased cleavage of CASP3 protein (PMID 27551045)
- [Dietary Sugars co-treated with Dietary Fats co-treated with Streptozocin] results in increased expression of CASP3 protein (PMID 36510688)
- Folic Acid inhibits the reaction [Dietary Fats results in increased expression of CASP3 mRNA] (PMID 23935743)
- Folic Acid inhibits the reaction [Vitamin B 12 promotes the reaction [Dietary Fats results in increased expression of CASP3 mRNA]] (PMID 23935743)
- Glyburide inhibits the reaction [[Dietary Sugars co-treated with Dietary Fats co-treated with Streptozocin] results in increased expression of CASP3 protein] (PMID 36510688)
- Melatonin inhibits the reaction [[Dietary Fats co-treated with Ethanol] results in increased expression of CASP3 mRNA] (PMID 30372842)
- Melatonin inhibits the reaction [Dietary Fats results in increased expression of CASP3 mRNA] (PMID 30372842)
- Metformin inhibits the reaction [Dietary Fats results in increased expression of and results in increased cleavage of CASP3 protein] (PMID 27551045)
- Orlistat inhibits the reaction [Dietary Fats results in increased expression of CASP3 mRNA] (PMID 32450208)
- polyphyllin I inhibits the reaction [Dietary Fats results in increased cleavage of CASP3 protein] (PMID 36120828)
- Quercetin inhibits the reaction [[Dietary Carbohydrates co-treated with Dietary Fats] results in decreased cleavage of CASP3 protein] (PMID 22535755)
- Vitamin B 12 promotes the reaction [Dietary Fats results in increased expression of CASP3 mRNA] (PMID 23935743)
- Folic Acid inhibits the reaction [Dietary Fats results in increased expression of CASP8 mRNA] (PMID 23935743)
- Folic Acid inhibits the reaction [Vitamin B 12 promotes the reaction [Dietary Fats results in increased expression of CASP8 mRNA]] (PMID 23935743)
- Orlistat inhibits the reaction [Dietary Fats results in increased expression of CASP8 mRNA] (PMID 32450208)
- Vitamin B 12 promotes the reaction [Dietary Fats results in increased expression of CASP8 mRNA] (PMID 23935743)
- bisacurone inhibits the reaction [[Dietary Sugars co-treated with Dietary Fats co-treated with Streptozocin] results in increased expression of CASP9 protein] (PMID 36510688)
- [cyanoginosin LR co-treated with Dietary Fats co-treated with Cholesterol, Dietary] results in increased expression of CASP9 protein (PMID 34740672)
- [Dietary Sugars co-treated with Dietary Fats co-treated with Streptozocin] results in increased expression of CASP9 protein (PMID 36510688)
- Glyburide inhibits the reaction [[Dietary Sugars co-treated with Dietary Fats co-treated with Streptozocin] results in increased expression of CASP9 protein] (PMID 36510688)
- Orlistat inhibits the reaction [Dietary Fats results in increased expression of CASP9 mRNA] (PMID 32450208)
- 3,3',5',5,7-pentahydroflavanone inhibits the reaction [Dietary Fats results in decreased activity of CAT protein] (PMID 30372826)
- argan oil inhibits the reaction [Dietary Fats results in decreased activity of CAT protein] (PMID 25694362)
- aromadedrin inhibits the reaction [Dietary Fats results in decreased activity of CAT protein] (PMID 30372826)
- aromadendrin 3-O-beta-D-glucopyranoside inhibits the reaction [Dietary Fats results in decreased activity of CAT protein] (PMID 30372826)
- Berberine affects the reaction [[Streptozocin co-treated with Dietary Carbohydrates co-treated with Dietary Fats] affects the activity of CAT protein] (PMID 20828602)
- bisacurone inhibits the reaction [[Dietary Sugars co-treated with Dietary Fats co-treated with Streptozocin] results in decreased activity of CAT protein] (PMID 36510688)
- bisphenol A promotes the reaction [Dietary Fats results in increased activity of CAT protein] (PMID 24472609)
- Boron inhibits the reaction [Dietary Fats results in decreased activity of CAT protein] (PMID 36419211)
- [Dietary Fats co-treated with bisphenol A] results in decreased activity of CAT protein (PMID 25112833)
- [Dietary Fats co-treated with Cholesterol, Dietary] results in decreased expression of CAT mRNA (PMID 28734741)
- [Dietary Fats co-treated with Finasteride] results in increased expression of CAT mRNA (PMID 39265715)
- [Dietary Fats co-treated with Streptozocin] results in decreased activity of CAT protein (PMID 24877639, 36169646)
- [Dietary Fats co-treated with Streptozocin] results in decreased expression of CAT protein (PMID 31100278)
- [Dietary Fats co-treated with Sucrose] results in decreased activity of CAT protein (PMID 30461321, 39986364)
- Dietary Fats promotes the reaction [Clofibrate results in increased activity of CAT protein] (PMID 15200495)
- Dietary Fats promotes the reaction [Permethrin results in decreased activity of CAT protein] (PMID 34224971)
- [Dietary Sugars co-treated with Dietary Fats co-treated with Streptozocin] results in decreased activity of CAT protein (PMID 36510688)
- [Diethylnitrosamine co-treated with Dietary Fats co-treated with Canrenoic Acid co-treated with isoquercitrin analog] results in increased expression of CAT mRNA (PMID 30298849)
- Dimethyl Fumarate inhibits the reaction [[Streptozocin co-treated with Dietary Fats] results in decreased expression of CAT protein] (PMID 36999408)
- Ellagic Acid inhibits the reaction [[Dietary Fats co-treated with Streptozocin] results in decreased activity of CAT protein] (PMID 24877639)
- Ficusin inhibits the reaction [[Streptozocin co-treated with Dietary Fats] results in decreased activity of CAT protein] (PMID 27350165)
- Gallic Acid inhibits the reaction [[Streptozocin co-treated with Dietary Fats] results in decreased activity of CAT protein] (PMID 26341651)
- gamma-sitosterol inhibits the reaction [[Dietary Fats co-treated with Sucrose] results in decreased activity of CAT protein] (PMID 30461321, 39986364)
- [Glyburide co-treated with Dimethyl Fumarate] inhibits the reaction [[Streptozocin co-treated with Dietary Fats] results in decreased expression of CAT protein] (PMID 36999408)
- Glyburide inhibits the reaction [[Dietary Sugars co-treated with Dietary Fats co-treated with Streptozocin] results in decreased activity of CAT protein] (PMID 36510688)
- Glyburide inhibits the reaction [[Streptozocin co-treated with Dietary Fats] results in decreased expression of CAT protein] (PMID 36999408)
- hesperetin inhibits the reaction [[Streptozocin co-treated with Dietary Fats] results in decreased expression of CAT protein] (PMID 34922902)
- kaempferol inhibits the reaction [Dietary Fats results in decreased activity of CAT protein] (PMID 30372826)
- Metformin inhibits the reaction [[Dietary Fats co-treated with Sucrose] results in decreased activity of CAT protein] (PMID 39986364)
- Metformin inhibits the reaction [[Streptozocin co-treated with Dietary Fats] results in decreased expression of CAT protein] (PMID 36999408)
- morin analog inhibits the reaction [[Streptozocin co-treated with Dietary Fats] results in decreased activity of CAT protein] (PMID 24854284)
- naringenin-7-O-glucoside inhibits the reaction [Dietary Fats results in decreased activity of CAT protein] (PMID 30372826)
- naringenin inhibits the reaction [Dietary Fats results in decreased activity of CAT protein] (PMID 30372826)
- nerolidol inhibits the reaction [[Dietary Fats co-treated with Streptozocin] results in decreased activity of CAT protein] (PMID 36169646)
- Orlistat inhibits the reaction [Dietary Fats results in decreased activity of CAT protein] (PMID 25087745)
- Orlistat inhibits the reaction [Dietary Fats results in decreased expression of CAT mRNA] (PMID 32450208)
- Orlistat inhibits the reaction [Dietary Fats results in decreased expression of CAT protein] (PMID 32450208)
- Permethrin promotes the reaction [Dietary Fats results in decreased activity of CAT protein] (PMID 34224971)
- Pioglitazone inhibits the reaction [[Streptozocin co-treated with Dietary Fats] results in decreased activity of CAT protein] (PMID 27350165)
- piperine inhibits the reaction [Dietary Fats results in decreased activity of CAT protein] (PMID 25087745)
- Plant Extracts inhibits the reaction [Dietary Fats results in decreased activity of CAT protein] (PMID 30372826)
- Plant Extracts inhibits the reaction [[Streptozocin co-treated with Dietary Fats] results in decreased expression of CAT protein] (PMID 34922902)
- Quercetin inhibits the reaction [Dietary Fats results in decreased activity of CAT protein] (PMID 30372826)
- Quercetin inhibits the reaction [[Streptozocin co-treated with Dietary Fats] results in decreased expression of CAT protein] (PMID 34922902)
- Rosiglitazone affects the reaction [[Streptozocin co-treated with Dietary Carbohydrates co-treated with Dietary Fats] affects the activity of CAT protein] (PMID 20828602)
- [Rosiglitazone co-treated with Dietary Fats co-treated with Streptozocin] results in decreased activity of CAT protein (PMID 29441829)
- Rosiglitazone inhibits the reaction [Dietary Fats results in decreased activity of CAT protein] (PMID 29441829)
- [Streptozocin co-treated with Dietary Carbohydrates co-treated with Dietary Fats] affects the activity of CAT protein (PMID 20828602)
- [Streptozocin co-treated with Dietary Fats] results in decreased activity of CAT protein (PMID 24854284, 26341651, 27350165)
- [Streptozocin co-treated with Dietary Fats] results in decreased expression of CAT protein (PMID 34922902, 36999408)
- taxifolin analog inhibits the reaction [Dietary Fats results in decreased activity of CAT protein] (PMID 30372826)
- [Tetrachlorodibenzodioxin co-treated with Dietary Fats] results in decreased activity of CAT protein (PMID 11836018)
- thymoquinone inhibits the reaction [[Dietary Fats co-treated with Cholesterol, Dietary] results in decreased expression of CAT mRNA] (PMID 28734741)
- Triolein inhibits the reaction [[Dietary Fats co-treated with Cholesterol, Dietary] results in decreased expression of CAT mRNA] (PMID 28734741)
- Zinc Compounds inhibits the reaction [[Streptozocin co-treated with Dietary Fats] results in decreased activity of CAT protein] (PMID 24854284)
- [Dietary Sucrose co-treated with Dietary Fats] results in increased expression of CAV1 mRNA (PMID 23529981)
- [Dietary Fats co-treated with Dietary Sucrose] results in decreased expression of CBL mRNA (PMID 29056104)
- [Dietary Fats co-treated with Cholesterol, Dietary co-treated with cyanoginosin LR] results in decreased expression of CCL11 protein (PMID 34740672)
- Cadmium promotes the reaction [Dietary Fats results in increased expression of CCL2 mRNA] (PMID 39142430)
- Celecoxib inhibits the reaction [Dietary Fats results in increased expression of CCL2 mRNA] (PMID 20039930)
- Celecoxib inhibits the reaction [Dietary Fats results in increased expression of CCL2 protein] (PMID 20039930)
- [Choline co-treated with Betaine co-treated with Vitamin B 12 co-treated with Folic Acid co-treated with Dietary Fats co-treated with Dietary Sucrose] results in decreased expression of CCL2 mRNA (PMID 22648174)
- cobaltiprotoporphyrin inhibits the reaction [Dietary Fats results in increased secretion of CCL2 protein] (PMID 22193921)
- [dapagliflozin co-treated with Atorvastatin] inhibits the reaction [[Dietary Fats co-treated with Fructose] results in increased expression of CCL2 protein] (PMID 34939712)
- [Dietary Fats co-treated with estradiol 3-benzoate] results in increased expression of CCL2 mRNA (PMID 39368565)
- [Dietary Fats co-treated with Fructose] results in increased expression of CCL2 protein (PMID 34939712)
- Dietary Fats inhibits the reaction [Chlorpyrifos results in increased secretion of CCL2 protein] (PMID 31400786)
- Dietary Fats inhibits the reaction [estradiol 3-benzoate results in increased expression of CCL2 mRNA] (PMID 39368565)
- nimesulide inhibits the reaction [Dietary Fats results in increased expression of CCL2 mRNA] (PMID 20039930)
- nimesulide inhibits the reaction [Dietary Fats results in increased expression of CCL2 protein] (PMID 20039930)
- Resveratrol inhibits the reaction [Dietary Fats results in increased expression of CCL2 protein] (PMID 25025298)
- stannous mesoporphyrin inhibits the reaction [cobaltiprotoporphyrin inhibits the reaction [Dietary Fats results in increased secretion of CCL2 protein]] (PMID 22193921)
- [Dietary Fats co-treated with Cholesterol, Dietary co-treated with cyanoginosin LR] results in increased expression of CCL5 protein (PMID 34740672)
- [2-amino-1-methyl-6-phenylimidazo(4,5-b)pyridine co-treated with Dietary Fats] results in increased expression of CCND1 mRNA (PMID 12097258, 18283038)
- [Dietary Fats co-treated with Diethylnitrosamine] results in increased expression of CCND1 protein (PMID 19551842)
- Lycopene inhibits the reaction [[Dietary Fats co-treated with Diethylnitrosamine] results in increased expression of CCND1 protein] (PMID 19551842)
- Plant Extracts inhibits the reaction [[Dietary Fats co-treated with Diethylnitrosamine] results in increased expression of CCND1 protein] (PMID 19551842)
- Berberine affects the reaction [[Streptozocin co-treated with Dietary Carbohydrates co-treated with Dietary Fats] affects the expression of CCNT1 mRNA] (PMID 20828602)
- Berberine affects the reaction [[Streptozocin co-treated with Dietary Carbohydrates co-treated with Dietary Fats] affects the expression of CCNT1 protein] (PMID 20828602)
- Fenofibrate affects the reaction [[Streptozocin co-treated with Dietary Carbohydrates co-treated with Dietary Fats] affects the expression of CCNT1 mRNA] (PMID 20828602)
- Fenofibrate affects the reaction [[Streptozocin co-treated with Dietary Carbohydrates co-treated with Dietary Fats] affects the expression of CCNT1 protein] (PMID 20828602)
